Deaminated-Amine-Donors (cpd26928) in ModelSEED biochemistry

formula OR, charge 0; SMILES *=O

Synonyms: a deaminated amino group acceptor; a deaminated amino group donor

MetaCyc Deaminated-Amine-Donors

Formed in:
- H+ + 4-(Hydroxyphosphinyl)-2-oxobutyric acid + Aminated-Amine-Donors <=> Demethylphosphinothricin + Deaminated-Amine-Donors (rxn21145, EC 2.6.1.-)
- H+ + 5-Guanidino-3-methyl-2-oxopentanoate + Aminated-Amine-Donors <=> 3-methylarginine + Deaminated-Amine-Donors (rxn21841, EC 2.6.1.-)
- H+ + Aminated-Amine-Donors + 3-[(1S)-cyclohex-3-en-1-yl)]-2-oxopropanoate <=> L-3-cyclohex-2'-enylalanine + Deaminated-Amine-Donors (rxn22081, EC 2.6.1.-)
- H+ + Phosphonoacetaldehyde + Aminated-Amine-Donors <=> Ciliatine + Deaminated-Amine-Donors (rxn22969)
- 2-Oxoglutarate + H+ + Aminated-Amine-Donors <=> L-Glutamate + Deaminated-Amine-Donors (rxn23242, EC 2.6.1.-)
- H+ + Vanillin + Aminated-Amine-Donors <=> Vanillylamine + Deaminated-Amine-Donors (rxn25237, EC 2.6.1.-)
- H+ + 2-Oxobutyrate + Aminated-Amine-Donors <=> 2-Aminobutyrate + Deaminated-Amine-Donors (rxn26139, EC 2.6.1.-)
- H+ + 4-Dedimethylamino-4-oxo-anhydrotetracycline + Aminated-Amine-Donors <=> 4-Dedimethyl-6-dehydro-anhydrotetracycline + Deaminated-Amine-Donors (rxn42948, EC 2.6.1.M2)
- H+ + Aminated-Amine-Donors + 2-(2-methylidenecyclopropyl)-2-oxoacetate <=> alpha-(Methylenecyclopropyl)glycine + Deaminated-Amine-Donors (rxn44271)
- H+ + 2-Oxo-4-phosphonobutanoate + Aminated-Amine-Donors <=> 2-amino-4-phosphonobutanoate + Deaminated-Amine-Donors (rxn44783)
- H+ + Aminated-Amine-Donors + cytosyl-4'-dehydro-beta-D-glucuronate <=> Deaminated-Amine-Donors + cytosyl-4'-amino-beta-D-glucuronate (rxn47588)
- H+ + Aminated-Amine-Donors + GDP-3-dehydro-6-deoxy-alpha-D-mannose <=> Deaminated-Amine-Donors + GDP-mycosamine (rxn48567)
- H+ + Aminated-Amine-Donors + furostanol-26-aldehyde <=> Deaminated-Amine-Donors + 26-amino-furostanol (rxn58950)
- H+ + 2-Oxobutyrate + Aminated-Amine-Donors <=> (S)-2-Aminobutanoate + Deaminated-Amine-Donors (rxn59315)
- Aminated-Amine-Donors + 3-(methylamino)-2-oxopropanoate <=> 3-Methylamino-L-alanine + Deaminated-Amine-Donors (rxn59939)
Consumed in:
- Cadaverine + Deaminated-Amine-Donors <=> H2O + H+ + Piperideine + Aminated-Amine-Donors (rxn21158, EC 2.6.1.-)
- Pyridoxamine phosphate + Deaminated-Amine-Donors <=> Pyridoxal phosphate + H+ + Aminated-Amine-Donors (rxn41937)
- GSH + Deaminated-Amine-Donors <=> H+ + Aminated-Amine-Donors + N-(4-oxoglutaryl)-L-cysteinylglycine (rxn44892)
- L-Arginine + Deaminated-Amine-Donors <=> H+ + 2-Oxo-5-guanidinopentanoate + Aminated-Amine-Donors (rxn47729)